Pathway: tetrahydrofolate interconversion
Organism: Mycobacterium tuberculosis (strain ATCC 25618 / H37Rv)

Class: One-carbon metabolism

Member: Bifunctional protein FolD, gene folD (Rv3356c), UniProt P9WG81, EC 1.5.1.5, 3.5.4.9
  (6R)-5,10-methylene-5,6,7,8-tetrahydrofolate + NADP(+) = (6R)-5,10-methenyltetrahydrofolate + NADPH [RHEA:22812]
  (6R)-5,10-methenyltetrahydrofolate + H2O = (6R)-10-formyltetrahydrofolate + H(+) [RHEA:23700]
  Evidence for the pathway: by sequence model
Member: Serine hydroxymethyltransferase 1, gene glyA1 (Rv1093), UniProt P9WGI9, EC 2.1.2.1
  (6R)-5,10-methylene-5,6,7,8-tetrahydrofolate + glycine + H2O = (6S)-5,6,7,8-tetrahydrofolate + L-serine [RHEA:15481] PMID:12913008
  Cofactors: pyridoxal 5'-phosphate
  Location: Cytoplasm
  Function: Catalyzes the reversible interconversion of serine and glycine with tetrahydrofolate (THF) serving as the one-carbon carrier. This reaction serves as the major source of one-carbon groups required for the biosynthesis of purines, thymidylate, methionine, and other important biomolecules. Also exhibits THF-independent aldolase activity toward beta-hydroxyamino acids, producing glycine and aldehydes, via a retro-aldol mechanism. Thus, is able to catalyze the cleavage of L-allo-threonine.
  Evidence for the pathway: by sequence model
Member: Serine hydroxymethyltransferase 2, gene glyA2 (Rv0070c), UniProt P9WGI7, EC 2.1.2.1
  (6R)-5,10-methylene-5,6,7,8-tetrahydrofolate + glycine + H2O = (6S)-5,6,7,8-tetrahydrofolate + L-serine [RHEA:15481] PMID:12913008
  Cofactors: pyridoxal 5'-phosphate
  Location: Cytoplasm
  Function: Catalyzes the reversible interconversion of serine and glycine with tetrahydrofolate (THF) serving as the one-carbon carrier. This reaction serves as the major source of one-carbon groups required for the biosynthesis of purines, thymidylate, methionine, and other important biomolecules. Also exhibits THF-independent aldolase activity toward beta-hydroxyamino acids, producing glycine and aldehydes, via a retro-aldol mechanism. Thus, is able to catalyze the cleavage of L-allo-threonine.
  Evidence for the pathway: by sequence model
